# Selenocysteine
Organism: Homo sapiens
Source: UniProt keyword, keyword

Members (25):
- DIO1, DIO2, DIO3, GPX1, GPX2, GPX3, GPX4, GPX6, MSRB1, SELENOF, SELENOH, SELENOI, SELENOK, SELENOM, SELENON, SELENOO, SELENOP, SELENOS, SELENOT, SELENOV, SELENOW, SEPHS2, TXNRD1, TXNRD2, TXNRD3